SEED subsystem: Glycolysis and Gluconeogenesis, including Archaeal enzymes

This Subsystem focuses on implementaion of glycolysis and glyconeogenesis in Archaea (the corresponding processes in Eubacteria are encoded in SS “Glycolysis and Gluconeogenesis”. This SS has been initiated by Ross Overbeek and is currently curated by Svetlana Gerdes.

Glycolysis (Embden-Meyerhof-Parnas pathway) in Archaea differs significantly from that in bacteria and eukaryotes. Just a few striking examples:
-- zero or very low ATP yields
-- many unusual glycolytic enzymes, including ADP-dependent gluco- and phosphofructo- kinases, non-orthologous PGMs, FBAs, non-phosphorylating GAP dehydrogenases, etc.
-- reduction of ferredoxin rather than NADH, etc

Notably, much less variation is observed in glyconeogenic enzymes. This probably reflects the independent evolution of catabolic branches in bacteria and archaea diverging from originally glyconeogenic EMP pathway (refs. 2, 5) . Since studies of archaeal glycolytic pathways have started only in early 1990s, a large number of open questions (including “missing” enzymes) remains. A diagram of archaeal EMP/glyconeogenesis pathway is posted on SEED Forum at: http://brucella.uchicago.edu/SubsystemForum/showthread.php?p=357#post357

Out of 10 enzymatic steps, which constitute classical EMP 7 are reversible and work in glyconeogenesis as well. However, glycolytic reactions catalyzed by the following enzymes are not reversible:
(i) 6-phosphofructokinase (EC 2.7.1.11),
(ii) Pyruvate kinase (EC 2.7.1.40),
(iii) some forms of glyceraldehyde 3-phosphate dehydrogenase (see below)
They are bypassed during glyconeogenesis via:
(i) Fructose-1,6-bisphosphatase (EC 3.1.3.11),
(ii) PEP synthase (EC 2.7.9.2) or/and Pyruvate,phosphate dikinase (EC 2.7.9.1),
(iii) NAD(P)-dependent glyceraldehyde 3-phosphate dehydrogenase
respectively or by utilizing other central metabolic pathways


References:

RossO: I highly recommend Verhees doctoral thesis -
1."Molecular characterization of glycolysis in Pyrococcus furiosus", for his discussions of what is going on in the Archaea. Most of it has been published since:

2. Verhees CH, Kengen SW, Tuininga JE, Schut GJ, Adams MW, De Vos WM, Van Der Oost J. 2003. The unique features of glycolytic pathways in Archaea. Biochem J. 375:231-46.

3. Ronimus RS, Morgan HW. 2003. Distribution and phylogenies of enzymes of the Embden-Meyerhof-Parnas pathway from archaea and hyperthermophilic bacteria support a gluconeogenic origin of metabolism. Archaea 1(3):199-221. Review.

4. T. Sato, H. Imanaka, N. Rashid, T. Fukui, H. Atomi, and T. Imanaka. 2004. Genetic Evidence Identifying the True Gluconeogenic Fructose-1,6-Bisphosphatase in Thermococcus kodakaraensis and Other Hyperthermophiles. J. Bact., 186: 5799–5807

5. Stec, B., Yang, H., Johnson, K. A., Chen, L. and Roberts, M. F. 2000. MJ0109 is an
enzyme that is both an inositol monophosphatase and the ‘missing’ archaeal
fructose-1,6-bisphosphatase. Nat. Struct. Biol. 7, 1046–1050

Multi-positional encoding of variant codes was utilized here in order to capture (at least a fraction of!) endless variations of EMP and glyconeogenesis in different species of Archaea.

Variant code = -1:
(i) assigned to all eubacteria, since this SS is focused on Archaea (please see SS: Glycolysis and Gluconeogenesis for eubacteria)
(ii) assignd to Archaea, if the majority of enzymes are absent, no functional EPM/glyconeogenesis can be asserted, as it is the case in Nanoarchaeum equitans Kin4-M

A star(s) in a variant code indicates that one or more enzymes expected to be present in the genome based on functional context could not be identified (“missing genes”).

FIRST digit reflects the type of a sugar kinase catalyzing formation of glucose-6-P in an organism:

1 = an ATP-dependent hexo- or glucokinase(s) is present
3 = an ADP-dependent glucokinase is present
8 = different types of kinases (ADP - ATP- , or PPi-dependent) can be asserted in an organism
9 = no sugar kinase could be identified. Glucokinases are “missing” enzymes in several saccharolytic archaea, which lack a potential bypass - GDH channeling glucose into non-phosphorylating ED, and hence, are expected to have functional Glk, including: Archaeoglobus fulgidus, Methanococcus maripaludis. Their variant codes have a star.


SECOND digit reflects a type of 6-phosphofructokinase (Pfk) present:

1 = ATP-dependent Pfk is present (one or several types)
2 = PPi-dependent Pfk is present. ATP yield of glycolysis is higher in this case.
3 = an ADP-dependent Pfk is present
8 = different types of kinases (ADP - ATP- , or PPi-dependent) can be asserted
9 = no ortholog of known PFKs can be detected in a genome. In the majority of these organisms the presence of glucose 1-dehydrogenase (GDH, included in this SS) catalyzing the first step of alternative pathways of glucose catabolism indicates that archaeal Entner-Doudoroff and/or Pentose Phosphate pathways are used in place of glycolysis. This is the apparently the case in: Ferroplasma acidarmanus, Picrophilus torridus, Halobacterium sp. NRC-1, Haloarcula marismortui, and all sequenced species of Sulfolobus and Thermoplasma. The absence of both enzymes - Pfk and GDH in an organism is characteristic of autotrophs Methanopyrus kandleri and Methanothermobacter thermautotrophicus, unable to utilize hexoses and apparently lacking internal glycogen cycle (accumulating cyclic 2,3-Diphosphoglycerate instead). On the other hand, Pfk is expected to be present, but is not found (“missing” gene) in genomes of Pyrobaculum aerophilum and Archaeoglobus fulgidus


THIRD digit reflects the presence/absence of Fructose-bisphosphate aldolase, archaeal class I:

1 = FBA, archaeal class I can be asserted
9 = FBA is missing. Note, that Archaeal class I FBA is a divergent family, difficult to separate from other aldolases. Tried to pick only one paralog per genome (but Methanosarcinas apparently have 2 legitimate copies – at least by clustering) – see notes on enzymes


FOURTH digit reflects a type of glyceraldehyde 3-phosphate dehydrogenase (GAPDH) present:

1 = a single universal GAPD(P)H apparently acts in both directions - in glycolysis AND glyconeogenesis
4 = two distinct enzymes: GAPDHs catalyze 1,3-bisP-glycerate → glyceraldehyde-3P conversion in glyconeogenesis, while GAPOR or/and G3PNPa catalyze irreversible oxidation of glyceraldehyde-P to glycerate-3P in the direction of glycolysis. ATP yield of glycolysis is zero in this case
9 = no GAPDH. Extremely rare – occurs only in species missing EMP/glyconeogenic pathway completely (e.g. Nanoarchaeum equitans Kin4-M)


To keep variant encoding as simple as possible, the following variations of EMP/glycolysis have NOT been reflected in variant codes, but should be kept in mind:

5. the presence/ absence of some form of Fructose-1,6-bisphosphatase (FBP), required for glyconeogenesis. Note: It is not clear, whether bifunctional FBP/myoinositol-1-phosphatase (COG0483) proposed for the role of FBP in archaea earlier (e.g. MJ0109, ref 4) does indeed function as FBP.
CONTRA: (i) the phenotypes of FBP knockouts generated in Thermococcus kodakaraensis (ref 3);
(ii) occurence profile: three other forms of FBP nicely cover phylogenetic space in Archaea.
PRO: (i) the presence of FBP activity in vitro in MJ0109 (ref 4),
(ii) MJ0109 (COG0483) clusters with pyruvate kinase, and in the Methanosarcinia COG0483 clusters with glyceraldehyde 3-phosphae dehydrogenase,
(iii) COG0483 homolog (peg.1400) seems to be the only likely FBP in Thermotoga maritima.

6. While several archaea contain orthologs of classical glucose-6P isomerase (Pgi), others posses one of the two archaeal enzymes (unrelated to bacterial Pgi on sequence level). The exceptions are - Methanopyrus kandleri AV19 and Methanothermobacter thermautotrophicus str. Delta H (see above)

7. Archaea have their own class I FBA, unrelated to bacterial FBA I on the sequence level, but with the same Shiff base mechanism. The majority of archaeal genomes sequenced to date contain at least one gene homolog. Clear FBA homolog are missing in the genomes of Pyrobaculum aerophilum, Ferroplasma acidarmanus, Thermoplasma acidophilum and Thermoplasma volcanium, Picrophilus torridus DSM 9790. In addition, in the following genomes none of the “aldolase of the DhnA family” homologs, albeit present, were annotated as FBA: Archaeoglobus fulgidus DSM 4304, Methanopyrus kandleri AV19, Methanothermobacter thermautotrophicus. These proteins appear to be phospho-2-dehydro-3-deoxyheptonate aldolases, rather then FBAs - based on (i) the strong clustering with other chorismate biosynthesis genes and on (ii) the absence of all other known types of phospho-2-dehydro-3-deoxyheptonate aldolase in these genomes. They are currently annotated in SEED as “Alternative step 1 of chorismate biosynthesis”


8. The presence/absence of Pyruvate kinase (PyK) acting in the direction of glycolysis. No clear orthologs of PyK could be asserted in the genomes of: Methanopyrus kandleri AV19 and Methanothermobacter thermautotrophicus, and Archaeoglobus fulgidus DSM 4304


A note of caution: in unfinished genomes any “9” in variant code should be taken with a grain of salt. The gene may be as well present – but could have been missed or fragmented beyond recognition by an ORF-calling program. A DNA BLAST against the genome of interest is recommended. The state of completeness for each genome can be assessed from the FIG Search page – look at the window “If You Need to Pick a Genome for Options Below”. For further details, highlight the genome of interest and press “statistics” button.